pyranoprofen
Rattus norvegicus, Comparative Toxicogenomics Database, MeSH C043940

Effects on cell and tissue processes:
- pyranoprofen inhibits the reaction [KNG1 protein results in increased sensory perception of pain], in Carotid Arteries (PMID 16473424)
